Possible Homo sapiens genes, matched automatically to the figure's text: ZBP1, RIPK1, RIPK3, MLKL, NLRP3, GSDMD

Caption: Crosstalk among apoptosis, pyroptosis, and necroptosis. The PANoptosome components, such as Caspase-8 and Caspase-1, engage in crosstalk with other components and consequently modulate the execution of various branches of PANoptosis. ① Some pathogens or stimuli induce Caspase-8 activation and induce apoptosis (pathway marked in purple). In contrast, caspase-8 cleaves and inactivates RIPK1 and RIPK3, 2 key proteins mediating the necroptotic pathway. ② When some pathogens or stimuli induce caspase-8 inactivation, RIPK1 and RIPK3 cleavage by caspase-8 is prevented, and these proteins subsequently bind MLKL, form the necrosome and induce necroptosis (pathway marked in red). ③ In the crosstalk between pyroptosis and apoptosis, Caspase-1 functions as a switch. Caspase-1, a key mediator of pyroptosis, also activates apoptotic pathways in the absence of GSDMD (pathway marked in purple). ④ GSDMD, a pore-forming protein, is crucial in pyroptosis. Caspase-1 cleaves GSDMD, thereby inducing pyroptosis and activating the release of the pro-inflammatory molecules interleukin-1β and interleukin-18, 2 hallmarks of pyroptosis (pathway marked in green). ⑤ In the crosstalk between pyroptosis and necroptosis, necroptosis induces the efflux of potassium ions, which then activate the NLRP3 inflammasome and induce pyroptosis (pathway marked in black). ASC, apoptosis-associated speck-like protein containing a CARD; GSDMD, gasdermin D; IL-1β, interleukin-1β; IL-18, interleukin-18; K+, potassium ions; MLKL, mixed lineage kinase domain like pseudokinase; NLRP3, NLR family pyrin domain containing 3; RIPK1, receptor-interacting serine/threonine kinase 1; RIPK3, receptor-interacting serine/threonine kinase 3; ZBP1, Z-DNA binding protein 1
Paper: Novel diagnostic and therapeutic strategies based on PANoptosis for hepatocellular carcinoma. Jie Xiang, et al. Cancer Biol Med. 2025 Aug 15;22(8). PMC12418266, F1
Pathway figure: Crosstalk among apoptosis, pyroptosis, and necroptosis
